Pathway figure: Protein–protein interaction (PPI) network and pathway involving the survival-associated features
Paper: Detecting Prognosis Risk Biomarkers for Colon Cancer Through Multi-Omics-Based Prognostic Analysis and Target Regulation Simulation Modeling. Zuojing Yin, et al. Front Genet. 2020;11:524. PMC7264416, F4
Possible Homo sapiens genes, matched automatically to the figure's text: GABARAP, TH, PATJ, AN, CALR, PCNA, HEXA, TRA, BORA, UCN, SET, GEM, FGFR3, MRAS, GRB2, PDE3B, HTR2C, LBP, CD14, TIRAP, IRAK4, LAT, SKAP1, LEP, CCND1, CD28

Caption: Protein–protein interaction (PPI) network and pathway involving the survival-associated features. (A) PPI network of 35 features; green, blue, orange, and red represent gene expression, exon expression, DNA methylation, and somatic mutations, respectively. Gray nodes represent the background. (B) Canonical cancer-related pathway in the KEGG database. The color of each node is the same as that in panel (A).
